Pathway figure: Crucial Roles of Intermediate Metabolites in Cancer
Paper: The Crucial Roles of Intermediate Metabolites in Cancer. Sisi Huang, et al. Cancer Manag Res. 2021;13:6291-6307. PMC8364365, F5
Possible Homo sapiens genes, matched automatically to the figure's text: KYNU, AFMID, KMO, AHR

Caption: Key metabolites in the tryptophan (Trp) metabolism. The enzymatic reactions in kynurenine (Kyn) pathway (KP) are shown. Kyn and KA work as signal messengers, which are highlighted.
